Reaction: [sulfatase]-L-cysteine:oxygen oxidoreductase (3-oxo-L-alanine-forming)
KEGG reaction R11878

Equation:
[Sulfatase]-L-cysteine + Oxygen + 2 Thiol <=> [Sulfatase]-3-oxo-L-alanine + Hydrogen sulfide + Oxidized thiol-containing reductant + H2O

Compounds:
  H2O (C00001, H2O)
  Oxygen (C00007, O2)
  Thiol (C00145, HSR)
  Hydrogen sulfide (C00283, H2S)
  Oxidized thiol-containing reductant (C15496, S2R2)
  [Sulfatase]-L-cysteine (C21740, C3H6N2OSR2)
  [Sulfatase]-3-oxo-L-alanine (C21741, C3H4N2O2R2)

Substrate-product pairs:
  [Sulfatase]-L-cysteine / [Sulfatase]-3-oxo-L-alanine (RC03506)

Enzymes:
  formylglycine-generating enzyme (EC 1.8.3.7)
